Pathway: D-galactose 6-phosphate degradation
Organism: Streptococcus pneumoniae serotype 4 (strain ATCC BAA-334 / TIGR4)

Class: Carbohydrate metabolism

Sub-pathway: D-tagatose 6-phosphate from D-galactose 6-phosphate
Step 1 of 1: Galactose-6-phosphate isomerase subunit LacA, gene lacA (SP_1193), UniProt Q97QL0, EC 5.3.1.26
  aldehydo-D-galactose 6-phosphate = keto-D-tagatose 6-phosphate [RHEA:13033]
  Evidence for the pathway: by sequence model
Step 1 of 1: Galactose-6-phosphate isomerase subunit LacB, gene lacB (SP_1192), UniProt Q97QL1, EC 5.3.1.26
  aldehydo-D-galactose 6-phosphate = keto-D-tagatose 6-phosphate [RHEA:13033]
  Evidence for the pathway: by sequence model
